Organism: Saccharomyces cerevisiae S288C
Source: Saccharomyces Genome Database

Activated targets (2):
- AGP1 (YCL025C), amino acid transporter AGP1: LacZ transcript localization
- UGA4 (YDL210W), Uga4p: chromatin immunoprecipitation-qPCR, gamma-aminobutyric acid import; chromatin immunoprecipitation

Targets with no stated sign (2):
- UGA2 (YBR006W), succinate-semialdehyde dehydrogenase (NAD(P)(+)): chromatin immunoprecipitation-qPCR, gamma-aminobutyric acid import
- UGA1 (YGR019W), 4-aminobutyrate transaminase: chromatin immunoprecipitation-qPCR, gamma-aminobutyric acid import

Regulator: DAL81
Regulator gene: YIR023W, Dal81p
